Alternate Carbon Metabolism in Escherichia coli ETEC H10407
Subsystem of iETEC_1333, a genome-scale metabolic model of Escherichia coli ETEC H10407. It holds 194 reactions and 172 genes.

reaction | equation | compartment | EC | gene rule | PMID
A5PISO: Arabinose-5-phosphate isomerase | D-Ribulose 5-phosphate ⇌ D-Arabinose 5-phosphate | cytosol | 5.3.1.13 | ETEC_3462 or ETEC_2899 | -
3HCINNMH: 3-hydroxycinnamate hydroxylase | 3-hydroxycinnamic acid + H+ + Nicotinamide adenine dinucleotide - reduced + O2 → 2,3-dihydroxicinnamic acid + H2O + Nicotinamide adenine dinucleotide | cytosol | 1.14.13.127 | ETEC_0403 | -
DHCINDO: 2,3-dihydroxycinnamate 1,2-dioxygenase | 2,3-dihydroxicinnamic acid + O2 → H+ + 2-hydroxy-6-ketononatrienedioate | cytosol | 1.13.11.16 | ETEC_0404 | -
HKNTDH: 2-hydroxy-6-ketononotrienedioate hydrolase | H2O + 2-hydroxy-6-ketononatrienedioate → Fumarate + H+ + 2-Oxopent-4-enoate | cytosol | 3.7.1.14 | ETEC_0405 | -
OP4ENH: 2-oxopent-4-enoate hydratase | H2O + 2-Oxopent-4-enoate → 4-Hydroxy-2-oxopentanoate | cytosol | 4.2.1.80 | ETEC_0406 | -
HOPNTAL: 4-hydroxy-2-oxopentanoate aldolase | 4-Hydroxy-2-oxopentanoate → Acetaldehyde + Pyruvate | cytosol | 4.1.3.39, 4.1.2.n4 | ETEC_0408 | -
ALDD2x: Aldehyde dehydrogenase (acetaldehyde, NAD) | Acetaldehyde + H2O + Nicotinamide adenine dinucleotide → Acetate + 2 H+ + Nicotinamide adenine dinucleotide - reduced | cytosol | 1.2.1.3, 1.2.1.5 | ETEC_1404 | -
ALDD2y: Aldehyde dehydrogenase (acetaldehyde, NADP) | Acetaldehyde + H2O + Nicotinamide adenine dinucleotide phosphate → Acetate + 2 H+ + Nicotinamide adenine dinucleotide phosphate - reduced | cytosol | 1.2.1.4, 1.2.1.-, 1.2.1.5 | ETEC_3832 | -
DDPGALA: 2-dehydro-3-deoxy-6-phosphogalactonate aldolase | 2-Dehydro-3-deoxy-D-galactonate 6-phosphate ⇌ Glyceraldehyde 3-phosphate + Pyruvate | cytosol | 4.1.2.21, 4.1.2.55 | ETEC_3983 | -
TGBPA: Tagatose-bisphosphate aldolase | D-Tagatose 1,6-biphosphate ⇌ Dihydroxyacetone phosphate + Glyceraldehyde 3-phosphate | cytosol | 4.1.2.40 | ETEC_3398 and ETEC_3404 | -
FCLPA: L-fuculose 1-phosphate aldolase | L-Fuculose 1-phosphate ⇌ Dihydroxyacetone phosphate + L-Lactaldehyde | cytosol | 4.1.2.17 | ygbL or ETEC_2990 | -
G3PD2: Glycerol-3-phosphate dehydrogenase (NADP) | Glycerol 3-phosphate + Nicotinamide adenine dinucleotide phosphate ⇌ Dihydroxyacetone phosphate + H+ + Nicotinamide adenine dinucleotide phosphate - reduced | cytosol | 1.1.1.94 | ETEC_3851 | -
RMPA: Rhamnulose-1-phosphate aldolase | L-Rhamnulose 1-phosphate ⇌ Dihydroxyacetone phosphate + L-Lactaldehyde | cytosol | 4.1.2.19 | ETEC_4172 | -
LCADi: Lactaldehyde dehydrogenase | H2O + L-Lactaldehyde + Nicotinamide adenine dinucleotide → 2 H+ + L-Lactate + Nicotinamide adenine dinucleotide - reduced | cytosol | 1.2.1.22 | ETEC_1487 | -
LCARS: Lacaldehyde reductase (S-propane-1,2-diol forming) | H+ + L-Lactaldehyde + Nicotinamide adenine dinucleotide - reduced ⇌ (S)-Propane-1,2-diol + Nicotinamide adenine dinucleotide | cytosol | 1.1.1.77 | ETEC_2989 | -
MCITL2: Methylisocitrate lyase | Methylisocitrate ⇌ Pyruvate + Succinate | cytosol | 4.1.3.30 | ETEC_0388 | -
PPCSCT: Propanoyl-CoA: succinate CoA-transferase | Propanoyl-CoA + Succinate → Propionate (n-C3:0) + Succinyl-CoA | cytosol | 2.8.3.1 | ETEC_3112 | -
ACCOAL: Acetate-CoA ligase (ADP-forming) | ATP + Coenzyme A + Propionate (n-C3:0) → ADP + Phosphate + Propanoyl-CoA | cytosol | 6.2.1.13 | ETEC_4379 | -
MCITS: 2-methylcitrate synthase | H2O + Oxaloacetate + Propanoyl-CoA → 2-Methylcitrate + Coenzyme A + H+ | cytosol | 2.3.3.5 | ETEC_0389 | -
MCITD: 2-methylcitrate dehydratase | 2-Methylcitrate → Cis-2-Methylaconitate + H2O | cytosol | 4.2.1.79 | ETEC_0390 | -
MICITDr: 2-methylisocitrate dehydratase | Cis-2-Methylaconitate + H2O ⇌ Methylisocitrate | cytosol | 4.2.1.99 | ETEC_0114 | -
PTA2: Phosphate acetyltransferase | Phosphate + Propanoyl-CoA → Coenzyme A + Propanoyl phosphate | cytosol | 2.3.1.8, 2.3.1.222 | ETEC_2432 | -
PPAKr: Propionate kinase | ADP + Propanoyl phosphate ⇌ ATP + Propionate (n-C3:0) | cytosol | 2.7.2.15 | ETEC_3383 | -
MMM: Methylmalonyl-CoA mutase | Succinyl-CoA → (S)-Methylmalonyl-CoA | cytosol | - | ETEC_3109 | -
MMCD: Methylmalonyl-CoA decarboxylase | H+ + (S)-Methylmalonyl-CoA → CO2 + Propanoyl-CoA | cytosol | 4.1.1.9, 4.1.1.41 | ETEC_3111 | -
MMM2: Methylmalonyl-CoA mutase | Succinyl-CoA → (R)-Methylmalonyl-CoA | cytosol | 5.4.99.2 | ETEC_3109 | -
3HPPPNH: 3-(3-hydroxy-phenyl)propionate hydroxylase | 3-(3-hydroxy-phenyl)propionate + H+ + Nicotinamide adenine dinucleotide - reduced + O2 → 3-(2,3-Dihydroxyphenyl)propanoate + H2O + Nicotinamide adenine dinucleotide | cytosol | 1.14.13.127 | ETEC_0403 | -
HPPPNDO: 2,3-dihydroxypheylpropionate 1,2-dioxygenase | 3-(2,3-Dihydroxyphenyl)propanoate + O2 → H+ + 2-Hydroxy-6-oxonona-2,4-diene-1,9-dioate | cytosol | 1.13.11.16 | ETEC_0404 | -
HKNDDH: 2-hydroxy-6-ketonona-2,4-dienedioic acid hydrolase | H2O + 2-Hydroxy-6-oxonona-2,4-diene-1,9-dioate → H+ + 2-Oxopent-4-enoate + Succinate | cytosol | 3.7.1.14 | ETEC_0405 | -
AAMYL: Alpha-amylase | 1,4-alpha-D-glucan → Maltohexaose | cytosol | - | ETEC_2035 | -
AMALT4: Amylomaltase (maltohexaose) | Maltose + Maltohexaose → D-Glucose + Maltoheptaose | cytosol | 2.4.1.25 | ETEC_3666 | -
GLCATr: D-glucose O-acetyltransferase | Acetyl-CoA + D-Glucose ⇌ 6-Acetyl-D-glucose + Coenzyme A | cytosol | 2.3.1.79 | ETEC_0511 | -
MLTG5: Maltodextrin glucosidase (maltoheptaose) | H2O + Maltoheptaose → D-Glucose + Maltohexaose | cytosol | 3.2.1.20 | ETEC_0456 | -
MLTG4: Maltodextrin glucosidase (maltohexaose) | H2O + Maltohexaose → D-Glucose + Maltopentaose | cytosol | 3.2.1.20 | ETEC_0456 | -
AMALT3: Amylomaltase (maltopentaose) | Maltose + Maltopentaose → D-Glucose + Maltohexaose | cytosol | 2.4.1.25 | ETEC_3666 | -
MLTP2: Maltodextrin phosphorylase (maltohexaose) | Maltohexaose + Phosphate ⇌ D-Glucose 1-phosphate + Maltopentaose | cytosol | 2.4.1.1 | ETEC_3667 | -
MLTP1: Maltodextrin phosphorylase (maltopentaose) | Maltopentaose + Phosphate ⇌ D-Glucose 1-phosphate + Maltotetraose | cytosol | 2.4.1.1 | ETEC_3667 | -
MLTP3: Maltodextrin phosphorylase (maltoheptaose) | Maltoheptaose + Phosphate ⇌ D-Glucose 1-phosphate + Maltohexaose | cytosol | 2.4.1.1 | ETEC_3667 | -
PGMT: Phosphoglucomutase | D-Glucose 1-phosphate ⇌ D-Glucose 6-phosphate | cytosol | 5.4.2.2, 5.4.2.8, 5.4.2.5 | ETEC_2886 or ETEC_0705 | -
FRULYSDG: Fructoselysine phosphate deglycase | Fructoselysine Phosphate + H2O ⇌ D-Glucose 6-phosphate + L-Lysine | cytosol | - | ETEC_3622 | -
TRE6PS: Alpha,alpha-trehalose-phosphate synthase (UDP-forming) | D-Glucose 6-phosphate + UDPglucose → H+ + Alpha,alpha'-Trehalose 6-phosphate + UDP | cytosol | 2.4.1.15 | ETEC_1927 | -
TRE6PH: Trehalose-6-phosphate hydrolase | H2O + Alpha,alpha'-Trehalose 6-phosphate → D-Glucose 6-phosphate + D-Glucose | cytosol | 3.2.1.93, 3.2.1.122 | ETEC_4587 | -
TRE6PP: Trehalose-phosphatase | H2O + Alpha,alpha'-Trehalose 6-phosphate → Phosphate + Trehalose | cytosol | 3.1.3.12 | ETEC_1928 | -
TREH: Alpha,alpha-trehalase | H2O + Trehalose → 2 D-Glucose | cytosol | 3.2.1.28 | ETEC_3765 | -
UGLT: UDPglucose--hexose-1-phosphate uridylyltransferase | Alpha-D-Galactose 1-phosphate + UDPglucose ⇌ D-Glucose 1-phosphate + UDPgalactose | cytosol | 2.7.7.12 | ETEC_0762 | -
UDPG4E: UDPglucose 4-epimerase | UDPglucose ⇌ UDPgalactose | cytosol | 5.1.3.2 | ETEC_0763 | -
AMALT2: Amylomaltase (maltotetraose) | Maltose + Maltotetraose → D-Glucose + Maltopentaose | cytosol | 2.4.1.25 | ETEC_3666 | -
MLTG3: Maltodextrin glucosidase (maltopentaose) | H2O + Maltopentaose → D-Glucose + Maltotetraose | cytosol | 3.2.1.20, 3.2.1.74 | ETEC_0456 | -
MLTG2: Maltodextrin glucosidase (maltotetraose) | H2O + Maltotetraose → D-Glucose + Maltotriose | cytosol | - | ETEC_0456 | -
AMALT1: Amylomaltase (maltotriose) | Maltose + Maltotriose → D-Glucose + Maltotetraose | cytosol | 2.4.1.25 | ETEC_3666 | -
MLTG1: Maltodextrin glucosidase (maltotriose) | H2O + Maltotriose → D-Glucose + Maltose | cytosol | 3.2.1.20 | ETEC_0456 | -
MALTATr: Maltose O-acetyltransferase | Acetyl-CoA + Maltose ⇌ Acetyl-maltose + Coenzyme A | cytosol | 2.3.1.79 | ETEC_0511 | -
AAMYLpp: Alpha-amylase (periplasm) | 1,4-alpha-D-glucan → Maltohexaose | periplasm | - | ETEC_3814 | -
AB6PGH: Arbutin 6-phosphate glucohydrolase | Arbutin 6-phosphate + H2O → D-Glucose 6-phosphate + Hydroquinone | cytosol | 3.2.1.86 | ETEC_3094 | -
ADNUC: Adenosine hydrolase | Adenosine + H2O → Adenine + D-Ribose | cytosol | 3.2.2.8, 3.2.2.7, 3.2.2.1 | ETEC_0030 | -
RBK: Ribokinase | ATP + D-Ribose → ADP + H+ + Alpha-D-Ribose 5-phosphate | cytosol | 2.7.1.15 | ETEC_4043 | -
R5PP: Ribose 5-phosphate phosphatase | H2O + Alpha-D-Ribose 5-phosphate → Phosphate + D-Ribose | cytosol | - | ETEC_0889 | -
PPM: Phosphopentomutase | Alpha-D-Ribose 1-phosphate ⇌ Alpha-D-Ribose 5-phosphate | cytosol | 5.4.2.7, 5.4.2.2 | ETEC_3630 or ETEC_4739 | -
ACM6PH: N-acetylmuramate 6-phosphate hydrolase | N-acetylmuramate 6-phosphate + H2O → N-Acetyl-D-glucosamine 6-phosphate + D-Lactate | cytosol | 4.2.1.126 | ETEC_2541 | -
AGDC: N-acetylglucosamine-6-phosphate deacetylase | N-Acetyl-D-glucosamine 6-phosphate + H2O → Acetate + D-Glucosamine 6-phosphate | cytosol | 3.5.1.25 | ETEC_0694 | -
G6PDA: Glucosamine-6-phosphate deaminase | D-Glucosamine 6-phosphate + H2O → D-Fructose 6-phosphate + Ammonium | cytosol | 3.5.99.6 | ETEC_0695 | -
ALLULPE: Allulose 6-phosphate epimerase | Allulose 6-phosphate ⇌ D-Fructose 6-phosphate | cytosol | 5.1.3.- | ETEC_4395 | -
F6PP: D-fructose 6-phosphate phosphatase | D-Fructose 6-phosphate + H2O → D-Fructose + Phosphate | cytosol | - | ETEC_0889 | -
HEX7: Hexokinase (D-fructose:ATP) | ATP + D-Fructose → ADP + D-Fructose 6-phosphate + H+ | cytosol | 2.7.1.1, 2.7.1.4 | ETEC_0447 | -
M1PD: Mannitol-1-phosphate 5-dehydrogenase | D-Mannitol 1-phosphate + Nicotinamide adenine dinucleotide ⇌ D-Fructose 6-phosphate + H+ + Nicotinamide adenine dinucleotide - reduced | cytosol | 1.1.1.17 | ETEC_3842 | -
MAN6PI: Mannose-6-phosphate isomerase | D-Mannose 6-phosphate ⇌ D-Fructose 6-phosphate | cytosol | 5.3.1.8 | ETEC_1647 | -
SBTPD: Sorbitol-6-phosphate dehydrogenase | Nicotinamide adenine dinucleotide + D-Sorbitol 6-phosphate ⇌ D-Fructose 6-phosphate + H+ + Nicotinamide adenine dinucleotide - reduced | cytosol | 1.1.1.140 | ETEC_2896 | -
AMANAPEr: N-acetylmannosamine 6-phosphate epimerase | N-Acetyl-D-mannosamine 6-phosphate ⇌ N-Acetyl-D-glucosamine 6-phosphate | cytosol | 5.1.3.9 | ETEC_3484 | -
ACNML: N-Acetylneuraminate lyase | N-Acetylneuraminate → N-Acetyl-D-mannosamine + Pyruvate | cytosol | 4.1.3.3 | ETEC_3486 | -
AMANK: N-acetyl-D-mannosamine kinase | N-Acetyl-D-mannosamine + ATP → N-Acetyl-D-mannosamine 6-phosphate + ADP + H+ | cytosol | 2.7.1.60 | ETEC_3483 | -
ALCD19: Alcohol dehydrogenase (glycerol) | D-Glyceraldehyde + H+ + Nicotinamide adenine dinucleotide - reduced ⇌ Glycerol + Nicotinamide adenine dinucleotide | cytosol | 1.1.1.72, 1.1.1.21 | ETEC_0412 | -
GLYCDx: Glycerol dehydrogenase | Glycerol + Nicotinamide adenine dinucleotide → Dihydroxyacetone + H+ + Nicotinamide adenine dinucleotide - reduced | cytosol | 1.1.1.6 | ETEC_4214 | -
DHAPT: Dihydroxyacetone phosphotransferase | Dihydroxyacetone + Phosphoenolpyruvate → Dihydroxyacetone phosphate + Pyruvate | cytosol | 2.7.1.121 | ETEC_1304 and ETEC_1303 and ETEC_1302 and ETEC_2528 and ETEC_2529 | -
GLYK: Glycerol kinase | ATP + Glycerol → ADP + Glycerol 3-phosphate + H+ | cytosol | 2.7.1.30 | ETEC_4195 | -
G3PT: Glycerol-3-phosphatase | Glycerol 3-phosphate + H2O → Glycerol + Phosphate | cytosol | 3.1.3.2, 3.1.3.21 | ETEC_0889 | -
ALDD19xr: Aldehyde dehydrogenase (phenylacetaldehyde, NAD) | H2O + Nicotinamide adenine dinucleotide + Phenylacetaldehyde ⇌ 2 H+ + Nicotinamide adenine dinucleotide - reduced + Phenylacetic acid | cytosol | 1.2.1.5, 1.2.1.39 | ETEC_1460 | -
PACCOAL: Phenylacetate-CoA ligase | ATP + Coenzyme A + Phenylacetic acid → AMP + Phenylacetyl-CoA + Diphosphate | cytosol | 6.2.1.30 | ETEC_1473 | -
PACCOAE: Ring 1,2-phenylacetyl-CoA epoxidase (NADPH) | H+ + Nicotinamide adenine dinucleotide phosphate - reduced + O2 + Phenylacetyl-CoA → H2O + Nicotinamide adenine dinucleotide phosphate + Ring 1,2-epoxyphenylacetyl-CoA | cytosol | - | ETEC_1463 and ETEC_1464 and ETEC_1465 and ETEC_1466 and ETEC_1467 | -
REPHACCOAI: Ring 1,2-epoxyphenylacetyl-CoA isomerase (oxepin-CoA forming) | Ring 1,2-epoxyphenylacetyl-CoA ⇌ 2-oxepin-2(3H)-ylideneacetyl-CoA | cytosol | - | ETEC_1469 | -
OXCOAHDH: Oxepin-CoA hydrolase/ 3-oxo-5,6-dehydrosuberyl-CoA semialdehyde dehydrogenase (NADP+) | 2-oxepin-2(3H)-ylideneacetyl-CoA + 2 H2O + Nicotinamide adenine dinucleotide phosphate → 3-oxo-5,6-dehydrosuberyl-CoA + 2 H+ + Nicotinamide adenine dinucleotide phosphate - reduced | cytosol | - | ETEC_1462 | -
OXDHCOAT: 3-oxo-5,6-dehydrosuberyl-CoA thiolase | 3-oxo-5,6-dehydrosuberyl-CoA + Coenzyme A → 2,3-dehydroadipyl-CoA + Acetyl-CoA | cytosol | 2.3.1.223 | ETEC_1469 and ETEC_1472 | -
DHACOAH: 2,3-dehydroadipyl-CoA hydratase | 2,3-dehydroadipyl-CoA + H2O ⇌ (3S)-3-Hydroxyadipyl-CoA | cytosol | 4.2.1.17 | ETEC_1468 | -
HADPCOADH3: 3-hydroxyadipyl-CoA dehydrogenase (NAD+) | (3S)-3-Hydroxyadipyl-CoA + Nicotinamide adenine dinucleotide ⇌ H+ + Nicotinamide adenine dinucleotide - reduced + 3-Oxoadipyl-CoA | cytosol | 1.1.1.35, 1.1.1.157 | ETEC_1470 | -
3OXCOAT: 3-oxoadipyl-CoA thiolase | Coenzyme A + 3-Oxoadipyl-CoA → Acetyl-CoA + Succinyl-CoA | cytosol | 2.3.1.16, 2.3.1.174 | ETEC_1472 | -
ACACCT: Acetyl-CoA:acetoacetyl-CoA transferase | Acetoacetate + Acetyl-CoA → Acetoacetyl-CoA + Acetate | cytosol | 2.8.3.9, 2.8.3.8 | ETEC_2355 and ETEC_2356 | -
BUTCT: Acetyl-CoA:butyrate-CoA transferase | Acetyl-CoA + Butyrate (n-C4:0) → Acetate + Butanoyl-CoA | cytosol | 2.8.3.8 | ETEC_2355 and ETEC_2356 | -
HXCT: Acetyl-CoA:hexanoate-CoA transferase | Acetyl-CoA + Hexanoate (n-C6:0) → Acetate + Hexanoyl-CoA (n-C6:0CoA) | cytosol | 2.8.3.8 | ETEC_2355 and ETEC_2356 | -
ALDD3y: Aldehyde dehydrogenase (propanal, NADP) | H2O + Nicotinamide adenine dinucleotide phosphate + Propanal → 2 H+ + Nicotinamide adenine dinucleotide phosphate - reduced + Propionate (n-C3:0) | cytosol | - | ETEC_3832 | -
ALDD4: Aldehyde dehydrogenase (butanal, NAD) | Butanal + H2O + Nicotinamide adenine dinucleotide → Butyrate (n-C4:0) + 2 H+ + Nicotinamide adenine dinucleotide - reduced | cytosol | - | - | -
ALLK: Allose kinase | D-Allose + ATP → ADP + D-Allose 6-phosphate + H+ | cytosol | 2.7.1.55 | ETEC_4394 | -
ALLPI: Allose 6-phosphate isomerase | D-Allose 6-phosphate ⇌ Allulose 6-phosphate | cytosol | 5.3.1.6 | ETEC_4400 | -
ALLTAMH: Allantoate amidohydrolase | Allantoate + 2 H2O + 2 H+ → CO2 + 2 Ammonium + (-)-Ureidoglycolate | cytosol | 3.5.3.9 | ETEC_0568 | -
URDGLYCD: Ureidoglycolate dehydrogenase | Nicotinamide adenine dinucleotide + (-)-Ureidoglycolate → H+ + Nicotinamide adenine dinucleotide - reduced + Oxalureate | cytosol | 1.1.1.154, 1.1.1.350 | ETEC_0569 | -
ARAI: L-arabinose isomerase | L-Arabinose ⇌ L-Ribulose | cytosol | 5.3.1.4, 5.3.1.5 | ETEC_0061 | -
RBK_L1: L-ribulokinase (L-ribulose) | ATP + L-Ribulose → ADP + H+ + L-Ribulose 5-phosphate | cytosol | 2.7.1.16 | ETEC_0062 | -
RBP4E: L-ribulose-phosphate 4-epimerase | L-Ribulose 5-phosphate ⇌ D-Xylulose 5-phosphate | cytosol | 5.1.3.4 | ETEC_4543 or ETEC_3826 or ETEC_0060 | -
ALTRH: Altronate hydrolase | D-Altronate → 2-Dehydro-3-deoxy-D-gluconate + H2O | cytosol | 4.2.1.7 | ETEC_3361 | -
DDGLK: 2-dehydro-3-deoxygluconokinase | 2-Dehydro-3-deoxy-D-gluconate + ATP → 2-Dehydro-3-deoxy-D-gluconate 6-phosphate + ADP + H+ | cytosol | 2.7.1.45, 2.7.1.178 | ETEC_3772 | -
ASCBPL: L-ascorbate 6-phosphate lactonase | L-ascorbate-6-phosphate + H2O → 3-keto-L-gulonate-6-phosphate + H+ | cytosol | 3.1.1.- | ulaG | -
KG6PDC: 3-keto-L-gulonate 6-phosphate decarboxylase | 3-keto-L-gulonate-6-phosphate + H+ → CO2 + L-Xylulose 5-phosphate | cytosol | 4.1.1.85 | ETEC_4542 or ETEC_3824 | -
X5PL3E: L-xylulose 5-phosphate 3-epimerase | L-Xylulose 5-phosphate → L-Ribulose 5-phosphate | cytosol | 5.-.-.-, 5.1.3.22 | ETEC_4543 | -
CINNDO: Cinnamate dioxygenase | Trans-Cinnamate + H+ + Nicotinamide adenine dinucleotide - reduced + O2 → Cis-3-(3-carboxyethenyl)-3,5-cyclohexadiene-1,2-diol + Nicotinamide adenine dinucleotide | cytosol | 1.14.12.19 | ETEC_2695 and ETEC_2696 and ETEC_2697 and ETEC_2699 | -
DHCIND: 2,3-dihydroxycinnamate dehydrogenase | Cis-3-(3-carboxyethenyl)-3,5-cyclohexadiene-1,2-diol + Nicotinamide adenine dinucleotide → 2,3-dihydroxicinnamic acid + H+ + Nicotinamide adenine dinucleotide - reduced | cytosol | 1.3.1.87 | ETEC_2698 | -
CYTDH: Cytidine hydrolase | Cytidine + H2O → Cytosine + D-Ribose | cytosol | 3.2.2.3, 3.2.2.8 | ETEC_2297 or ETEC_0680 or ETEC_0030 | -
DHPTDNR: Dihydropteridine reductase | 6,7-Dihydropteridine + 3 H+ + Nicotinamide adenine dinucleotide phosphate - reduced → Nicotinamide adenine dinucleotide phosphate + 5,6,7,8-tetrahydropteridine | cytosol | 1.5.1.34 | ETEC_0606 | - Closed in the default model.
DHPTDNRN: Dihydropteridine reductase (NADH) | 6,7-Dihydropteridine + 3 H+ + Nicotinamide adenine dinucleotide - reduced → Nicotinamide adenine dinucleotide + 5,6,7,8-tetrahydropteridine | cytosol | 1.5.1.34 | ETEC_0606 | - Closed in the default model.
DAPAL: 2,3-diaminopropionate amonnia lyase | 2,3-diaminopropionate + H2O → 2 Ammonium + Pyruvate | cytosol | 4.3.1.15 | ETEC_3065 | -
DKGLCNR1: 2,5-diketo-D-gluconate reductase | 2,5-diketo-D-gluconate + H+ + Nicotinamide adenine dinucleotide phosphate - reduced → 2-Dehydro-L-gulonate + Nicotinamide adenine dinucleotide phosphate | cytosol | - | ETEC_0197 or ETEC_3284 | -
2DGULRGx: 2-Dehydro-L-gulonate reductase to gluconate (NADH) | 2-Dehydro-L-gulonate + H+ + Nicotinamide adenine dinucleotide - reduced → D-Gluconate + Nicotinamide adenine dinucleotide | cytosol | - | ETEC_3797 | -
GNK: Gluconokinase | ATP + D-Gluconate → 6-Phospho-D-gluconate + ADP + H+ | cytosol | 2.7.1.12 | ETEC_3685 | -
2DGULRGy: 2-Dehydro-L-gulonate reductase to gluconate (NADPH) | 2-Dehydro-L-gulonate + H+ + Nicotinamide adenine dinucleotide phosphate - reduced → D-Gluconate + Nicotinamide adenine dinucleotide phosphate | cytosol | - | ETEC_3797 | -
2DGULRx: 2-dehydro-L-gulonate reductase (NADH) | 2-Dehydro-L-gulonate + H+ + Nicotinamide adenine dinucleotide - reduced → L-Idonate + Nicotinamide adenine dinucleotide | cytosol | - | ETEC_3797 | -
2DGULRy: 2-dehydro-L-gulonate reductase (NADPH) | 2-Dehydro-L-gulonate + H+ + Nicotinamide adenine dinucleotide phosphate - reduced → L-Idonate + Nicotinamide adenine dinucleotide phosphate | cytosol | - | ETEC_3797 | -
DKGLCNR2x: 2,5-diketo-D-gluconate reductase (NADH) | 2,5-diketo-D-gluconate + H+ + Nicotinamide adenine dinucleotide - reduced → 5-Dehydro-D-gluconate + Nicotinamide adenine dinucleotide | cytosol | - | ETEC_3797 | -
DKGLCNR2y: 2,5-diketo-D-gluconate reductase (NADPH) | 2,5-diketo-D-gluconate + H+ + Nicotinamide adenine dinucleotide phosphate - reduced → 5-Dehydro-D-gluconate + Nicotinamide adenine dinucleotide phosphate | cytosol | 1.1.1.215 | ETEC_3797 | -
DC6PH: Diacetylchitobiose-6-phosphate hydrolase | Diacetylchitobiose-6-phosphate + H2O → N-Acetyl-D-glucosamine 6-phosphate + N-Acetyl-D-glucosamine | cytosol | - | ETEC_1766 | -
DOGULNR: 2,3 dioxo-L-gulonate reductase | 2,3-Dioxo-L-gulonate + H+ + Nicotinamide adenine dinucleotide - reduced → 3-Dehydro-L-gulonate + Nicotinamide adenine dinucleotide | cytosol | 1.1.1.130 | ETEC_3818 | -
3KGK: 3-keto-L-gulonate kinase | 3-Dehydro-L-gulonate + ATP → 3-keto-L-gulonate-6-phosphate + ADP + H+ | cytosol | 2.7.1.53 | ETEC_3823 | -
DTARTD: D(-)-tartrate dehydratase | D-tartrate → H2O + Oxaloacetate | cytosol | 4.2.1.81 | ETEC_1646 | -
FCI: L-fucose isomerase | L-Fucose ⇌ L-fuculose | cytosol | 5.3.1.3 | ETEC_2992 | -
FCLK: L-fuculokinase | ATP + L-fuculose → ADP + L-Fuculose 1-phosphate + H+ | cytosol | 2.7.1.51 | ETEC_2993 | -
G2PP: Glycerol-2-phosphate phosphatase | Glycerol 2-phosphate + H2O → Glycerol + Phosphate | cytosol | 3.1.3.19 | ETEC_2690 | -
G2PPpp: Glycerol 2-phosphate phosphatase (periplasmic) | Glycerol 2-phosphate + H2O → Glycerol + Phosphate | periplasm | 3.1.3.19 | aphA | -
GALCTD: Galactarate dehydratase | D-Galactarate → 5-Dehydro-4-deoxy-D-glucarate + H2O | cytosol | 4.2.1.42 | ETEC_3394 | -
GLCRAL: 5-dehydro-4-deoxyglucarate aldolase | 5-Dehydro-4-deoxy-D-glucarate → 2-Hydroxy-3-oxopropanoate + Pyruvate | cytosol | 4.1.2.20 | ETEC_3392 | -
HPYRI: Hydroxypyruvate isomerase | Hydroxypyruvate ⇌ 2-Hydroxy-3-oxopropanoate | cytosol | 5.3.1.22 | ETEC_0561 | -
TRSARr: Tartronate semialdehyde reductase | 2-Hydroxy-3-oxopropanoate + H+ + Nicotinamide adenine dinucleotide - reduced ⇌ (R)-Glycerate + Nicotinamide adenine dinucleotide | cytosol | 1.1.1.60 | ETEC_0562 or ETEC_3391 | -
GALCTLO: L-galactonate oxidoreductase | L-Galactonate + Nicotinamide adenine dinucleotide → H+ + Nicotinamide adenine dinucleotide - reduced + D-Tagaturonate | cytosol | 1.1.1. | ETEC_4660 | -
GUI2: Glucuronate isomerase (D-galacturonate) | D-Galacturonate ⇌ D-Tagaturonate | cytosol | 5.3.1.12 | ETEC_3362 | -
TAGURr: Tagaturonate reductase | D-Altronate + Nicotinamide adenine dinucleotide ⇌ H+ + Nicotinamide adenine dinucleotide - reduced + D-Tagaturonate | cytosol | 1.1.1.58 | ETEC_1591 | -
GALCTND: Galactonate dehydratase | D-Galactonate → 2-Dehydro-3-deoxy-D-galactonate + H2O | cytosol | 4.2.1.140, 4.2.1.6 | ETEC_3982 | -
DDGALK: 2-dehydro-3-deoxygalactonokinase | 2-Dehydro-3-deoxy-D-galactonate + ATP → 2-Dehydro-3-deoxy-D-galactonate 6-phosphate + ADP + H+ | cytosol | 2.7.1.58, 2.7.1.178 | ETEC_3984 | -
GALM2pp: Aldose-1-epimerase | Beta D-Galactose → D-Galactose | periplasm | 5.1.3.3 | ETEC_0760 | -
GALS3: A-galactosidase (melibiose) | H2O + Melibiose → D-Galactose + D-Glucose | cytosol | 3.2.1.22 | ETEC_4427 | -
GALKr: Galactokinase | ATP + D-Galactose ⇌ ADP + Alpha-D-Galactose 1-phosphate + H+ | cytosol | 2.7.1.6 | ETEC_2188 or ETEC_0761 | -
GLCRD: Glucarate dehydratase | D-Glucarate → 5-Dehydro-4-deoxy-D-glucarate + H2O | cytosol | 4.2.1.40 | ETEC_2978 or ETEC_2977 | -
FRUK: Fructose-1-phosphate kinase | ATP + D-Fructose 1-phosphate → ADP + D-Fructose 1,6-bisphosphate + H+ | cytosol | 2.7.1.56 | ETEC_2303 | -
FRULYSE: Fructoselysine 3-epimerase | Psicoselysine ⇌ Fructoselysine | cytosol | - | ETEC_3623 | -
FRULYSK: Fructoselysine Kinase | ATP + Fructoselysine → ADP + Fructoselysine Phosphate + H+ | cytosol | - | ETEC_3624 | -
GUI1: Glucuronate isomerase (D-glucuronate) | D-Glucuronate ⇌ D-Fructuronate | cytosol | 5.3.1.12 | ETEC_3362 | -
MANAO: Mannonate oxidoreductase | D-Mannonate + Nicotinamide adenine dinucleotide ⇌ D-Fructuronate + H+ + Nicotinamide adenine dinucleotide - reduced | cytosol | 1.1.1.57 | ETEC_4635 | -
HPYRRx: Hydroxypyruvate reductase (NADH) | H+ + Hydroxypyruvate + Nicotinamide adenine dinucleotide - reduced → (R)-Glycerate + Nicotinamide adenine dinucleotide | cytosol | 1.1.1.26, 1.1.1.29, 1.1.1.81 | ETEC_1098 or ETEC_3797 | -
HPYRRy: Hydroxypyruvate reductase (NADPH) | H+ + Hydroxypyruvate + Nicotinamide adenine dinucleotide phosphate - reduced → (R)-Glycerate + Nicotinamide adenine dinucleotide phosphate | cytosol | 1.1.1.79, 1.1.1.81 | ETEC_1098 or ETEC_3797 | -
LACZ: B-galactosidase | H2O + Lactose → D-Galactose + D-Glucose | cytosol | 3.2.1.23, 3.2.1.108 | ETEC_0400 | -
LACZpp: B-galactosidase | H2O + Lactose → D-Galactose + D-Glucose | periplasm | 3.2.1.23, 3.2.1.108 | ETEC_2268 | -
MALDDH: Malate decarboxylating oxidoreductase (decarboxylating) | D-Malate + Nicotinamide adenine dinucleotide → CO2 + Nicotinamide adenine dinucleotide - reduced + Pyruvate | cytosol | 1.1.1.83 | ETEC_1832 | -
LYXI: Lyxose isomerase | L-Lyxose → L-Xylulose | cytosol | 5.3.1.- | ETEC_4173 | -
XYLK2: L-xylulokinase | ATP + L-Xylulose → ADP + H+ + L-Xylulose 5-phosphate | cytosol | 2.7.1.53 | ETEC_0062 or ETEC_3823 | -
MNNH: D-mannonate hydrolyase | D-Mannonate → 2-Dehydro-3-deoxy-D-gluconate + H2O | cytosol | 4.2.1.8 | ETEC_4634 | -
MANPGH: 2-O-alpha-mannosyl-6-phosphate-D-glycerate hydrolase | H2O + 2(alpha-D-Mannosyl-6-phosphate)-D-glycerate → (R)-Glycerate + D-Mannose 6-phosphate | cytosol | 3.2.1.170 | ETEC_0742 | -
MN6PP: Mannose 6-phosphate phosphatase | H2O + D-Mannose 6-phosphate → D-Mannose + Phosphate | cytosol | - | ETEC_0889 | -
HEX4: Hexokinase (D-mannose:ATP) | ATP + D-Mannose → ADP + H+ + D-Mannose 6-phosphate | cytosol | 2.7.1.1, 2.7.1.7 | - | -
PMANM: Phosphomannomutase | D-Mannose 1-phosphate ⇌ D-Mannose 6-phosphate | cytosol | 5.4.2.8 | ETEC_2191 | -
OBTFL: 2-Oxobutanoate formate lyase | 2-Oxobutanoate + Coenzyme A → Formate + Propanoyl-CoA | cytosol | 2.3.1.54 | ((ETEC_0970 and ETEC_0971) and ETEC_2792) or (ETEC_0970 and ETEC_0971) or (ETEC_0970 and ETEC_3382) | -
FORCT: Formyl-CoA Transferase | Formyl-CoA(4-) + Oxalate ⇌ Formate + Oxalyl-CoA | cytosol | 2.8.3.16 | ETEC_2493 | -
OXCDC: Oxalyl-CoA decarboxylase | H+ + Oxalyl-CoA → CO2 + Formyl-CoA(4-) | cytosol | 4.1.1.8 | ETEC_2492 | -
PGLYCP: Phosphoglycolate phosphatase | 2-Phosphoglycolate + H2O → Glycolate + Phosphate | cytosol | 3.1.3.18 | ETEC_3635 | -
GLYCTO2: Glycolate oxidase | Glycolate + Ubiquinone-8 → Glyoxylate + Ubiquinol-8 | cytosol | - | ETEC_3247 and ETEC_3245 and ETEC_3246 | -
GLYCTO3: Glycolate oxidase | Glycolate + Menaquinone 8 → Glyoxylate + Menaquinol 8 | cytosol | - | ETEC_3247 and ETEC_3245 and ETEC_3246 | -
GLYCTO4: Glycolate oxidase | 2-Demethylmenaquinone 8 + Glycolate → 2-Demethylmenaquinol 8 + Glyoxylate | cytosol | - | ETEC_3247 and ETEC_3245 and ETEC_3246 | -
PHYTSpp: Phytase (periplasm) | 6 H2O + Myo-Inositol hexakisphosphate → Myo-Inositol + 6 Phosphate | periplasm | - | ETEC_1049 | -
R1PK: Ribose 1-phosphokinase | ATP + Alpha-D-Ribose 1-phosphate → ADP + H+ + D-Ribose 1,5-bisphosphate | cytosol | - | - | -
R15BPK: Ribose-1,5-bisphosphokinase | ATP + D-Ribose 1,5-bisphosphate → ADP + 5-Phospho-alpha-D-ribose 1-diphosphate | cytosol | 2.7.4.23 | ETEC_4403 | -
R5PPpp: Ribose 5-phosphate phosphatase | H2O + Alpha-D-Ribose 5-phosphate → Phosphate + D-Ribose | periplasm | - | aphA | -
RMI: L-rhamnose isomerase | L-Rhamnose ⇌ L-Rhamnulose | cytosol | 5.3.1.14 | ETEC_4173 | -
RMK: Rhamnulokinase | ATP + L-Rhamnulose → ADP + H+ + L-Rhamnulose 1-phosphate | cytosol | 2.7.1.5 | ETEC_4174 | -
PPM2: Phosphopentomutase 2 (deoxyribose) | 2-Deoxy-D-ribose 1-phosphate ⇌ 2-Deoxy-D-ribose 5-phosphate | cytosol | 5.4.2.7 | ETEC_4739 | -
DRPA: Deoxyribose-phosphate aldolase | 2-Deoxy-D-ribose 5-phosphate → Acetaldehyde + Glyceraldehyde 3-phosphate | cytosol | 4.1.2.4 | ETEC_4737 | -
TARTD: L(+)-tartrate dehydratase | L-tartrate → H2O + Oxaloacetate | cytosol | 4.2.1.32 | ETEC_3332 and ETEC_3333 | -
TAUDO: Taurine dioxygenase | 2-Oxoglutarate + O2 + Taurine → Aminoacetaldehyde + CO2 + H+ + Sulfite + Succinate | cytosol | 1.14.11.17 | ETEC_0422 | -
PPPNDO: Phenylpropanoate Dioxygenase | H+ + Nicotinamide adenine dinucleotide - reduced + O2 + Phenylpropanoate → Cis-3-(3-carboxyethyl)-3,5-cyclohexadiene-1,2-diol + Nicotinamide adenine dinucleotide | cytosol | 1.14.12.19 | ETEC_2695 and ETEC_2696 and ETEC_2697 and ETEC_2699 | -
DHPPD: 2,3-dihydroxyphenylpropionate dehydrogenase | Cis-3-(3-carboxyethyl)-3,5-cyclohexadiene-1,2-diol + Nicotinamide adenine dinucleotide → 3-(2,3-Dihydroxyphenyl)propanoate + H+ + Nicotinamide adenine dinucleotide - reduced | cytosol | 1.3.1.87 | ETEC_2698 | -
TREHpp: Alpha,alpha-trehalase (periplasm) | H2O + Trehalose → 2 D-Glucose | periplasm | 3.2.1.28 | ETEC_1301 | -
UACGALPpp: UDP-N-acetyl-D-galactosamine pyrophosphohydrolase (periplasm) | H2O + UDP-N-acetyl-D-galactosamine → N-Acetyl-D-galactosamine 1-phosphate + 2 H+ + UMP | periplasm | 3.6.1.45 | ETEC_0532 | -
ACGAL1PPpp: N-acetyl-D-galactosamine 1-phosphatase (periplasm) | N-Acetyl-D-galactosamine 1-phosphate + H2O → N-Acetyl-D-galactosamine + Phosphate | periplasm | 3.1.3.10 | - | -
UACGAMPpp: UDP-N-acetyl-D-glucosamine pyrophosphohydrolase (periplasm) | H2O + UDP-N-acetyl-D-glucosamine → N-Acetyl-D-glucosamine 1-phosphate + 2 H+ + UMP | periplasm | 3.6.1.45 | ETEC_0532 | -
ACGAM1PPpp: N-acetyl-D-glucosamine 1-phosphatase (periplasm) | N-Acetyl-D-glucosamine 1-phosphate + H2O → N-Acetyl-D-glucosamine + Phosphate | periplasm | 3.1.3.10 | - | -
UDPGALPpp: UDPgalactose pyrophosphohydrolase | H2O + UDPgalactose → Alpha-D-Galactose 1-phosphate + 2 H+ + UMP | periplasm | 3.6.1.45 | ETEC_0532 | -
GAL1PPpp: D-galactose 1-phosphatase | Alpha-D-Galactose 1-phosphate + H2O → D-Galactose + Phosphate | periplasm | 3.1.3.94 | ETEC_1071 | -
UDPGPpp: UDPglucose pyrophosphohydrolase | H2O + UDPglucose → D-Glucose 1-phosphate + 2 H+ + UMP | periplasm | 3.6.1.8, 3.6.1.45, 3.6.1.9 | ETEC_0532 | -
UGLCURPpp: UDP-D-glucuronate pyrophosphohydrolase (periplasm) | H2O + UDP-D-glucuronate → D-Glucuronate 1-phosphate + 2 H+ + UMP | periplasm | - | ETEC_0532 | -
GUR1PPpp: Glucuronate 1-phosphate phosphatase (periplasm) | D-Glucuronate 1-phosphate + H2O → D-Glucuronate + Phosphate | periplasm | - | - | -
URIH: Uridine hydrolase | H2O + Uridine → D-Ribose + Uracil | cytosol | 3.2.2.3 | ETEC_2297 or ETEC_0680 or ETEC_0030 | -
XYLK: Xylulokinase | ATP + D-Xylulose → ADP + H+ + D-Xylulose 5-phosphate | cytosol | 2.7.1.17 | ETEC_0062 | -
DRBK: Deoxyribokinase | ATP + Deoxyribose → 2-Deoxy-D-ribose 5-phosphate + ADP + H+ | cytosol | 2.7.1.15 | ETEC_3197 | -
TAG1PK: D Tagatose 1 phosphate kinase | ATP + D-Tagatose-1-phosphate → ADP + H+ + D-Tagatose 1,6-biphosphate | cytosol | - | ETEC_1755 | -
CHITPH: Chitobiose-6-phosphate hydrolase | Chitobiose-6-phosphate + H2O → N-Acetyl-D-glucosamine 6-phosphate + N-Acetyl-D-glucosamine | cytosol | - | ETEC_1766 | - Closed in the default model.
ARABDI: L-fucose isomerase | D Arabinose ⇌ D-Ribulose | cytosol | 5.3.1.3 | ETEC_2992 | -
ACGAL6PI: Galactosamine-6-phosphate isomerase | N Acetyl D galactosamine 6 phosphate → D-Tagatose 6-phosphate | cytosol | - | ETEC_3408 | -
PFK_2: Phosphofructokinase | ATP + D-Tagatose 6-phosphate → ADP + H+ + D-Tagatose 1,6-biphosphate | cytosol | 2.7.1.11, 2.7.1.144, 2.7.1.56 | ETEC_4185 | -
GGGABADr: Gamma-glutamyl-gamma aminobutyric acid dehydrogenase | Gamma-glutamyl-gamma-butyraldehyde + H2O + Nicotinamide adenine dinucleotide phosphate ⇌ Gamma-glutamyl-gamma aminobutyric acid + 2 H+ + Nicotinamide adenine dinucleotide phosphate - reduced | cytosol | 1.2.1.- | ETEC_1404 | -
GGGABAH: Gamma-glutamyl-gamma-aminobutyric acid hydrolase | Gamma-glutamyl-gamma aminobutyric acid + H2O → 4-Aminobutanoate + L-Glutamate | cytosol | 3.5.1.94 | ETEC_1402 | -
GGPTRCS: Gamma glutamyl putrescine synthase | ATP + L-Glutamate + Putrescine → ADP + Gamma-glutamyl-putrescine + H+ + Phosphate | cytosol | 6.3.1.11 | ETEC_1401 | -
GGPTRCO: Gamma glutamyl putrescine oxidase | Gamma-glutamyl-putrescine + H2O + O2 → Gamma-glutamyl-gamma-butyraldehyde + Hydrogen peroxide + Ammonium | cytosol | - | ETEC_1405 | -

Genes: ETEC_3797, ETEC_3462, ETEC_2899, ETEC_0403, ETEC_3823, ETEC_2035, ETEC_3814, ETEC_3094, ETEC_2355, ETEC_2356, ETEC_4379, ETEC_1472, ETEC_0030, ETEC_2541, ETEC_3486, ETEC_0694, ETEC_0412, ETEC_1460, ETEC_1404, ETEC_3832, ETEC_4394, ETEC_4400, ETEC_0568, ETEC_0061, ETEC_4395, ETEC_3361, ETEC_3666, ETEC_3484, ETEC_3483, ulaG, ETEC_2695, ETEC_2696, ETEC_2697, ETEC_2699, ETEC_3984, ETEC_3772, ETEC_3983, ETEC_1468, ETEC_1304, ETEC_1303, ETEC_1302, ETEC_2528, ETEC_2529, ETEC_2297, ETEC_0680, ETEC_2698, ETEC_0404, ETEC_0606, ETEC_3065, ETEC_0197, ETEC_3284, ETEC_1766, ETEC_3818, ETEC_4737, ETEC_1646, ETEC_0889, ETEC_2992, ETEC_2993, ygbL, ETEC_2990, ETEC_2690, aphA, ETEC_3851, ETEC_0695, ETEC_1071, ETEC_3394, ETEC_4660, ETEC_3982, ETEC_2188, ETEC_0761, ETEC_0760, ETEC_4427, ETEC_1402, ETEC_1405, ETEC_1401, ETEC_0511, ETEC_3392, ETEC_2978, ETEC_2977, ETEC_4214, ETEC_3247, ETEC_3245, ETEC_3246, ETEC_3685, ETEC_4195, ETEC_2493, ETEC_2303, ETEC_3622, ETEC_1470, ETEC_3623, ETEC_3624, ETEC_3362, ETEC_0447, ETEC_0405, ETEC_0408, ETEC_0561, ETEC_1098, ETEC_4542, ETEC_3824, ETEC_0400, ETEC_2268, ETEC_1487, ETEC_2989, ETEC_3842, ETEC_1832, ETEC_0114, ETEC_4173, ETEC_3109, ETEC_0456, ETEC_4634, ETEC_3667, ETEC_3111, ETEC_1647, ETEC_4635, ETEC_0742, ETEC_0390, ETEC_0388, ETEC_0389, ETEC_0406, ETEC_0970, ETEC_0971, ETEC_2792, ETEC_3382, ETEC_2492, ETEC_1462, ETEC_1469, ETEC_1463, ETEC_1464, ETEC_1465, ETEC_1466, ETEC_1467, ETEC_1473, ETEC_4185, ETEC_3635, ETEC_2886, ETEC_0705, ETEC_1049, ETEC_2191, ETEC_2432, ETEC_4403, ETEC_4043, ETEC_3383, ETEC_0062, ETEC_4543, ETEC_3826, ETEC_0060, ETEC_4174, ETEC_4172, ETEC_2896, ETEC_3112, ETEC_3630, ETEC_4739, ETEC_3398, ETEC_3404, ETEC_1591, ETEC_3332, ETEC_3333, ETEC_0422, ETEC_0562, ETEC_3391, ETEC_4587, ETEC_1928, ETEC_1927, ETEC_3765, ETEC_1301, ETEC_0532, ETEC_0763, ETEC_0569, ETEC_0762, ETEC_3197, ETEC_1755, ETEC_3408